EC 3.5.4.3: guanine deaminase

Reaction catalysed:
- guanine + H2O + H(+) = xanthine + NH4(+)
Other names: GAH; guanase; guanine aminase
Class: Hydrolases (EC 3.-.-.-) > Acting on carbon-nitrogen bonds, other than peptide bonds (EC 3.5.-.-) > In cyclic amidines (EC 3.5.4.-)
Rhea reactions: guanine + H2O + H(+) = xanthine + NH4(+) (RHEA:14665)
Cofactors recorded on its proteins: Zn(2+) (11)
Pathways recorded on its proteins:
- Purine metabolism; guanine degradation; xanthine from guanine (11)

Swiss-Prot proteins (11 in 11 organisms):
- Bacillus subtilis (strain 168): guaD (O34598)
- Deinococcus radiodurans (strain ATCC 13939 / DSM 20539 / JCM 16871 / CCUG 27074 / LMG 4051 / NBRC 15346 / NCIMB 9279 / VKM B-1422 / R1): guaD (Q9RYX4)
- Dictyostelium discoideum (Social amoeba): guaD (Q86AW9)
- Drosophila melanogaster (Fruit fly): DhpD (Q9VMY9)
- Escherichia coli (strain K12): guaD (P76641)
- Homo sapiens (Human): GDA (Q9Y2T3)
- Mus musculus (Mouse): Gda (Q9R111)
- Pongo abelii (Sumatran orangutan) (Pongo pygmaeus abelii): GDA (Q5RAV9)
- Rattus norvegicus (Rat): Gda (Q9WTT6)
- Saccharomyces cerevisiae (strain ATCC 204508 / S288c) (Baker's yeast): GUD1 (Q07729)
- Schizosaccharomyces pombe (strain 972 / ATCC 24843) (Fission yeast): SPCC1672.03c (O14057)
